MYCBP (Homo sapiens): relations recorded in Comparative Toxicogenomics Database
This database curates links between chemicals and genes. Its gene-to-gene pairs are inferred by rule, often only because both genes are linked to the same chemical, so the cited papers may not show a direct effect.

MYCBP has its expression controlled by FGF2 [PMID 37664457].
MYCBP is affected by 17beta-estradiol [PMID 30165855]; Copper [PMID 20971185]; Enterolactone [PMID 19167446]; N(alpha)-methyl-L-tryptophan [PMID 31054353]; acrolein [PMID 32699268]; aflatoxin M1 [PMID 30928695]; alpha-pinene [PMID 32699268]; benzo[a]pyrene [PMID 27901495]; bisphenol A [PMID 15223131, 22576693, 27685785]; cisplatin [PMID 21858171, 27392435]; cobalt dichloride [PMID 19376846]; copper(II) sulfate [PMID 19549813]; coumestrol [PMID 19167446]; cyclosporin A [PMID 19770486, 20106945, 25562108]; disodium selenite [PMID 18175754]; formaldehyde [PMID 23649840]; isotretinoin [PMID 20436886]; methyl methanesulfonate [PMID 23649840]; methylmercury chloride [PMID 23179753, 23458150, 27188386, 28001369]; methylparaben [PMID 31745603]; ozone [PMID 32699268, 35430440]; phenobarbital [PMID 19159669]; piroxicam [PMID 21858171]; silicon dioxide [PMID 25895662]; sodium arsenite [PMID 29361514, 34032870].
MYCBP is affected by tamoxifen [PMID 15590111]; thapsigargin [PMID 22378314]; tunicamycin [PMID 22378314]; urethane [PMID 28818685]; valproic acid [PMID 23179753]; volatile organic compound [PMID 32699268].